MNXR184945: reaction in the MetaNetX namespace

Reaction: Sophorosyloxy-FAs-O-6-Diacet (MNXM1101022) + CoA (MNXM727276) = Sophorosyloxy-FAs-O-6-Acet (MNXM1101101) + acetyl-CoA (MNXM1104266)
Not balanced or not checked.
Compounds:
- Sophorosyloxy-FAs-O-6-Diacet (MNXM1101022; seedM:cpd36454)
- CoA (MNXM727276; chebi:57287), C21H32N7O16P3S, charge -4, SMILES CC(C)(COP(=O)([O-])OP(=O)([O-])OC[C@H]1O[C@@H](N2C=NC3=C2N=CN=C3N)[C@H](O)[C@@H]1OP(=O)([O-])[O-])[C@@H](O)C(=O)NCCC(=O)NCCS
- Sophorosyloxy-FAs-O-6-Acet (MNXM1101101; seedM:cpd36859)
- acetyl-CoA (MNXM1104266; chebi:57288), C23H34N7O17P3S, charge -4, SMILES CC(=O)SCCNC(=O)CCNC(=O)[C@H](O)C(C)(C)COP(=O)([O-])OP(=O)([O-])OC[C@H]1O[C@@H](N2C=NC3=C2N=CN=C3N)[C@H](O)[C@@H]1OP(=O)([O-])[O-]

The same reaction in each source database:
- ModelSEED rxn43071: Acetyl-CoA + Sophorosyloxy-FAs-O-6-Acet = CoA + Sophorosyloxy-FAs-O-6-Diacet
